Pathway figure: CD47–SIRPAlpha-targeted therapeutics: status and prospects
Paper: CD47–SIRPα-targeted therapeutics: status and prospects. R. Maute, et al. Immunooncol Technol. 2022 Mar;13:100070. PMC9216458, F2
Possible Homo sapiens genes, matched automatically to the figure's text: GHR, CD47, CD4

Caption: Mechanisms of targeting the CD47–SIRPα pathway in cancer.Therapeutic targeting of the CD47–SIRPα pathway can cause elimination of cancer cells through multiple mechanisms. Firstly, inhibition of the CD47–SIRPα interaction with a blocking anti-CD47 antibody, a blocking anti-SIRPα antibody, or a recombinant SIRPα protein (depicted here as a bivalent Fc-fusion protein) leads to phagocytic uptake of tumor cells by macrophages. Secondly, an anti-CD47 antibody can eliminate tumor cells through traditional antibody Fc-dependent mechanisms including natural killer cell-mediated ADCC and CDC. Thirdly, anti-CD47 antibody may directly stimulate apoptosis of tumor cells through a caspase-independent mechanism. Fourthly, anti-CD47 antibody may enable phagocytic uptake of tumor cells by dendritic cells and subsequent antigen presentation to CD4 and CD8 T cells, thereby stimulating an antitumor adaptive immune response.ADCC, antibody-dependent cellular cytotoxicity; CDC, complement-dependent cytotoxicity; mAb, monoclonal antibody; NK, natural killer; SIRPα, signal-regulating protein alpha. Reprinted from Chao et al., with permission from Elsevier.
